Kinetic measurements of one enzymatic reaction
Homo sapiens: leukocyte elastase (EC 3.4.21.37), ELANE (P08246).
  - forward direction; tissue polymorphonuclear leukocyte; rate law Michaelis-Menten; pH 7, 25 °C; concentration(Methoxysuccinyl-Lys(2-picolinoyl)-Ala-Pro-Val-4-nitroanilide) 3e-06 to 0.0001 M, concentration(unknown compound) 7e-09 M, Km(Methoxysuccinyl-Lys(2-picolinoyl)-Ala-Pro-Val-4-nitroanilide) 1.9e-05 ± 3e-06 M, kcat/Km(Methoxysuccinyl-Lys(2-picolinoyl)-Ala-Pro-Val-4-nitroanilide) 9.947e+05 ± 1.693e+05 M^-1 s^-1, kcat 18.9 ± 1.2 s^-1
Homo sapiens: myeloblastin (EC 3.4.21.76), PRTN3 (P24158).
  - forward direction; tissue polymorphonuclear leukocyte; activated by Glycosaminoglycan polysulfate; pH 7, 25 °C; concentration(Glycosaminoglycan polysulfate) 1e-06 to 0.0047 M, Activation constant(Glycosaminoglycan polysulfate) 0.00013 ± 1e-05 M, concentration(unknown compound) 5e-08 M, kcat/Km(Methoxysuccinyl-Lys(2-picolinoyl)-Ala-Pro-Val-4-nitroanilide) 3.06e+04 ± 2700 M^-1 s^-1, kcat 0.49 ± 0.03 s^-1, Km(Methoxysuccinyl-Lys(2-picolinoyl)-Ala-Pro-Val-4-nitroanilide) 1.6e-05 ± 1e-06 M, concentration(Methoxysuccinyl-Lys(2-picolinoyl)-Ala-Pro-Val-4-nitroanilide) 3e-06 to 0.0001 M
  - forward direction; tissue polymorphonuclear leukocyte; activated by Chondroitin sulfate; pH 7, 25 °C; kcat 0.49 ± 0.03 s^-1, concentration(Methoxysuccinyl-Lys(2-picolinoyl)-Ala-Pro-Val-4-nitroanilide) 3e-06 to 0.0001 M, Km(Methoxysuccinyl-Lys(2-picolinoyl)-Ala-Pro-Val-4-nitroanilide) 1.6e-05 ± 1e-06 M, concentration(Chondroitin sulfate) 2e-05 to 0.0045 M, Activation constant(Chondroitin sulfate) 0.0012 ± 0.0001 M, concentration(unknown compound) 5e-08 M, kcat/Km(Methoxysuccinyl-Lys(2-picolinoyl)-Ala-Pro-Val-4-nitroanilide) 3.06e+04 ± 2700 M^-1 s^-1
  - forward direction; tissue polymorphonuclear leukocyte; activated by Dermatan sulfate; pH 7, 25 °C; concentration(Dermatan sulfate) 1e-05 to 0.0045 M, kcat 0.49 ± 0.03 s^-1, Km(Methoxysuccinyl-Lys(2-picolinoyl)-Ala-Pro-Val-4-nitroanilide) 1.6e-05 ± 1e-06 M, Activation constant(Dermatan sulfate) 0.0021 ± 0.0003 M, concentration(Methoxysuccinyl-Lys(2-picolinoyl)-Ala-Pro-Val-4-nitroanilide) 3e-06 to 0.0001 M, kcat/Km(Methoxysuccinyl-Lys(2-picolinoyl)-Ala-Pro-Val-4-nitroanilide) 3.06e+04 ± 2700 M^-1 s^-1, concentration(unknown compound) 5e-08 M
Homo sapiens: myeloblastin (EC 3.4.21.76), PRTN3 (P24158).
  - forward direction; tissue polymorphonuclear leukocyte; rate law Michaelis-Menten; pH 7, 25 °C; concentration(unknown compound) 5e-08 M, concentration(Methoxysuccinyl-Lys(2-picolinoyl)-Ala-Pro-Val-4-nitroanilide) 3e-06 to 0.0001 M, Km(Methoxysuccinyl-Lys(2-picolinoyl)-Ala-Pro-Val-4-nitroanilide) 1.6e-05 ± 1e-06 M, kcat 0.49 ± 0.03 s^-1, kcat/Km(Methoxysuccinyl-Lys(2-picolinoyl)-Ala-Pro-Val-4-nitroanilide) 3.06e+04 ± 2700 M^-1 s^-1

Reaction: H2O + Methoxysuccinyl-Lys(2-picolinoyl)-Ala-Pro-Val-4-nitroanilide <-> 4-Nitroaniline + Methoxysuccinyl-Lys(2-picolinoyl)-Ala-Pro-Val (SABIO-RK)